Curated chemical-gene interactions, Comparative Toxicogenomics Database
Organism: Homo sapiens

The compound results in decreased cleavage of protein:
- OPA1 (PMID 35505273)

Interactions in context:
- SLC39A14 gene SNP affects the susceptibility to the compound (PMID 25622337)

Effects on cell and tissue processes:
- the compound results in increased positive regulation of mitochondrial membrane potential, in Hep G2 Cells (PMID 35505273)

Compound: Dicyclohexylcarbodiimide (MeSH D004024)
